Data on one enzyme class from the literature (BRENDA)
Reaction: D-glycero-alpha-D-manno-heptose 7-phosphate + ATP = D-glycero-alpha-D-manno-heptose 1,7-bisphosphate + ADP

Kneidinger, B.; Graninger, M.; Puchberger, M.; Kosma, P.; Messner, P. Biosynthesis of nucleotide-activated D-glycero-D-manno-heptose (2001), J. Biol. Chem., 276, 20935-20944.
Organisms: Aneurinibacillus thermoaerophilus
Natural substrates and products: D-glycero-alpha-D-manno-heptose 7-phosphate + ATP -> D-glycero-alpha-D-manno-heptose 1,7-bisphosphate + ADP (enzyme is involved in biosynthesis of GDP-D-glycero-alpha-D-mannoheptose)
Substrates and products: D-glycero-alpha-D-manno-heptose 7-phosphate + ATP -> D-glycero-alpha-D-manno-heptose 1,7-bisphosphate + ADP
Cloning: overexpressed in Escherichia

Valvano, M.A.; Messner, P.; Kosma, P. Novel pathways for biosynthesis of nucleotide-activated glycero-manno-heptose precursors of bacterial glycoproteins and cell surface polysaccharides (2002), Microbiology, 148, 1979-1989.
Organisms: Aneurinibacillus thermoaerophilus
Natural substrates and products: D-glycero-alpha-D-manno-heptose 7-phosphate + ATP -> D-glycero-alpha-D-manno-heptose 1,7-bisphosphate + ADP
Substrates and products: D-glycero-alpha-D-manno-heptose 7-phosphate + ATP -> D-glycero-alpha-D-manno-heptose 1,7-bisphosphate + ADP (the enzyme is specific for alpha anomer)

Enzyme: EC 2.7.1.168: D-glycero-alpha-D-manno-heptose-7-phosphate kinase.
Class: Transferases > Transferring phosphorus-containing groups > Phosphotransferases with an alcohol group as acceptor
MetaCyc pathways: GDP-D-glycero-alpha-D-manno-heptose biosynthesis
Kneidinger 2001, Protein: hddA (Q9AGY8) (DSM 10155)
Valvano 2002, Protein: hddA (Q9AGY8) (DSM 10155)